Organism: Alkaliphilus metalliredigens (strain QYMF)

Sub-pathway: S-adenosylmethioninamine from S-adenosyl-L-methionine
Step 1 of 1: S-adenosylmethionine decarboxylase proenzyme, gene speD (Amet_2821), UniProt A6TS03, EC 4.1.1.50
  S-adenosyl-L-methionine + H(+) = S-adenosyl 3-(methylsulfanyl)propylamine + CO2 [RHEA:15981]
  Cofactors: pyruvate
  Function: Catalyzes the decarboxylation of S-adenosylmethionine to S-adenosylmethioninamine (dcAdoMet), the propylamine donor required for the synthesis of the polyamines spermine and spermidine from the diamine putrescine.
  Evidence for the pathway: by sequence model

Pathway: S-adenosylmethioninamine biosynthesis (amine and polyamine biosynthesis) in Alkaliphilus metalliredigens (strain QYMF).
